Target: MYO1F
Organism: Homo sapiens
Identifier: O00160
Protein name: Unconventional myosin-If

Regulation collected from pathway and interaction resources:
Signalling regulators without a cited paper, each activates MYO1F: MYL12B, MYLK, ROCK1 [Cui2007, Wang]
AR (Androgen receptor) regulates transcription of MYO1F [HTRIdb; PMID 20610535]
Binding partners, no direction known: EWSR1 [HPRD, SPIKE; PMID 16189514, 16713569]

Intercellular roles and location: intracellular